EC 1.14.14.71: cucurbitadienol 11-hydroxylase (BRENDA)
Reaction: 11-hydroxycucurbitadienol + [reduced NADPH-hemoprotein reductase] + O2 = 11-oxocucurbitadienol + [oxidized NADPH-hemoprotein reductase] + 2 H2O
Class: Oxidoreductases > Acting on paired donors, with incorporation or reduction of molecular oxygen > With reduced flavin or flavoprotein as one donor, and incorporation of one atom of oxygen into the other donor
Synonyms: CYP87D18

Zhang, J.; Dai, L.; Yang, J.; Liu, C.; Men, Y.; Zeng, Y.; Cai, Y.; Zhu, Y.; Sun, Y. Oxidation of cucurbitadienol catalyzed by CYP87D18 in the biosynthesis of mogrosides from Siraitia grosvenorii (2016), Plant Cell Physiol., 57, 1000-1007 .
Organisms: Siraitia grosvenorii
Substrates and products: 11-hydroxycucurbitadienol + [reduced NADPH-hemoprotein reductase] + O2 -> 11-oxocucurbitadienol + [oxidized NADPH-hemoprotein reductase] + 2 H2O; cucurbitadienol + 2 [reduced NADPH-hemoprotein reductase] + 2 O2 -> 11-oxocucurbitadienol + 2 [oxidized NADPH-hemoprotein reductase] + 3 H2O; cucurbitadienol + [reduced NADPH-hemoprotein reductase] + O2 -> 11-hydroxycucurbitadienol + [oxidized NADPH-hemoprotein reductase] + H2O
Function: physiological function (coexpression of CYP87D18 and cucurbitadienol synthase Cbq in Saccharomyces cerevisiae results in synthesis of 11-oxocucurbitadienol and 11-hydroxycucurbitadienol)
Cloning: expression in Saccharomyces cerevisiae
Names used: CYP87D18